Pds5b (MGI:MGI:2140945)
GO-CAM causal activity model. Organism: Mus musculus.

Annotated activities:
- Pds5b acts causally upstream of or within regulation of cell population proliferation [sequence orthology: GO_REF:0000008]